Data on one enzyme class from the literature (BRENDA)
Reaction: hexanal + H2O + 2 oxidized ferredoxin = hexanoate + 2 reduced ferredoxin + 2 H+

Natural substrates and products:
- ferredoxin can be the physiological electron acceptor; Pyrococcus furiosus [Bevers 2005]

Substrates and products:
- it is distinguished from aldehyde ferredoxin oxidoreductase (EC 1.2.7.5) by its low activity and affinity for crotonaldehyde, wich is one of the best substrates of aldehyde ferredoxin oxidoreductase. It is distinguished from formaldehyde ferredoxin oxidoreductase by its low activity and affinity for formaldehyde, which is one of the best substrates of formaldehyde ferredoxin oxidoreductase. It shows high affinity for several substituted and nonsubstituted aliphatic and aromatic aldehydes with various chain lengths. Very low activity (Vmax/Km is less than 5% compared to activity with hexanal): formaldehyde, crotonaldehyde, acetaldehyde, glutaraldehyde, 2-methoxybenzaldehyde. No activity with glyceraldehyde 3-phosphate; Pyrococcus furiosus [Bevers 2005]
- 2-ethylhexanal + H2O + oxidized benzyl viologen -> 2-ethylhexanoate + reduced benzyl viologen + H+ (Vmax/Km is 56% compared to the value for hexanal); Pyrococcus furiosus [Bevers 2005]
- 2-methylbutyraldehyde + H2O + oxidized benzyl viologen -> 2-methylbutyrate + reduced benzyl viologen + H+ (Vmax/Km is 20% compared to the value for hexanal); Pyrococcus furiosus [Bevers 2005]
- 2-methylvaleraldehyde + H2O + oxidized benzyl viologen -> 2-methylvalerate + reduced benzyl viologen + H+ (Vmax/Km is 54% compared to the value for hexanal); Pyrococcus furiosus [Bevers 2005]
- 2-naphthaldehyde + H2O + oxidized benzyl viologen -> 2-naphthoate + reduced benzyl viologen + H+ (Vmax/Km is 6.7% compared to the value for hexanal); Pyrococcus furiosus [Bevers 2005]
- 3-phenylbutyraldehyde + H2O + oxidized benzyl viologen -> 3-phenylbutyrate + reduced benzyl viologen + H+ (Vmax/Km is 11% compared to the value for hexanal); Pyrococcus furiosus [Bevers 2005]
- cinnamaldehyde + H2O + oxidized benzyl viologen -> cinnamate + reduced benzyl viologen + H+ (Vmax/Km is 5.3% compared to the value for hexanal); Pyrococcus furiosus [Bevers 2005]
- hexanal + H2O + 2 oxidized ferredoxin -> hexanoate + 2 reduced ferredoxin + 2 H+; Pyrococcus furiosus [Bevers 2005]
- hexanal + H2O + oxidized methyl viologen -> hexanoate + reduced methyl viologen + H+; Pyrococcus furiosus [Bevers 2005]
- hydratropaldehyde + H2O + oxidized benzyl viologen -> ? + reduced benzyl viologen + H+ (Vmax/Km is 89% compared to the value for hexanal); Pyrococcus furiosus [Bevers 2005]
- isobutyraldehyde + H2O + oxidized benzyl viologen -> isobutyrate + reduced benzyl viologen + H+ (Vmax/Km is 17% compared to the value for hexanal); Pyrococcus furiosus [Bevers 2005]

Metals and ions:
- Iron (contains one [4Fe-4S] cluster per subunit); Pyrococcus furiosus [Bevers 2005]
- Tungsten (one tungstobispterin cofactor per subunit); Pyrococcus furiosus [Bevers 2005]
- Tungsten (tungsten-containing protein); Pyrococcus furiosus [Sevcenco 2009]

Specific activity:
- 15.6 µmol/min/mg (pH 8.4, 60°C); Pyrococcus furiosus [Bevers 2005]

Expression:
- up-regulated (for prolonged cold-shock (5 h) the mRNA level of WOR5 is up-regulated 4.2 fold compared to normal growth conditions); Pyrococcus furiosus [Sevcenco 2009]

Subunits:
- homodimer (2 * 67000, SDS-PAGE); Pyrococcus furiosus [Bevers 2005]

Molecular weight:
- 135000 Da (non-denaturing PAGE); Pyrococcus furiosus [Bevers 2005]
- 67000 Da (2 * 67000, SDS-PAGE); Pyrococcus furiosus [Bevers 2005]

Temperature optimum:
- 80 °C; Pyrococcus furiosus [Bevers 2005]

Enzyme: EC 1.2.7.B3: aldehyde oxidoreductase WOR5.
Class: Oxidoreductases > Acting on the aldehyde or oxo group of donors > With an iron-sulfur protein as acceptor
Synonyms: WOR5
Protein:
- wor5 (E7FHH1), PF1479 (Q8U0V2) (E7FHH1: alpha-subunit, Q8U0V2: electron-transfer beta-subunit); Pyrococcus furiosus [Bevers 2005, Sevcenco 2009]
Names used:
- WOR5; Pyrococcus furiosus [Bevers 2005, Sevcenco 2009]

References:
[Bevers 2005] Bevers, L.E.; Bol, E.; Hagedoorn, P.L.; Hagen, W.R. WOR5, a novel tungsten-containing aldehyde oxidoreductase from Pyrococcus furiosus with a broad substrate specificity (2005), J. Bacteriol., 187, 7056-7061.
[Sevcenco 2009] Sevcenco, A.M.; Pinkse, M.W.; Bol, E.; Krijger, G.C.; Wolterbeek, H.T.; Verhaert, P.D.; Hagedoorn, P.L.; Hagen, W.R. The tungsten metallome of Pyrococcus furiosus (2009), Metallomics, 1, 395-402.